A drug group

Class:
Gastrointestinal agent
DG01975  Agents for peptic ulcer

Name of this drug group: Proton pump inhibitor (PPI)
KEGG drug group DG01646

Members:
Omeprazole
D00455  Omeprazole (JP19/USP/INN)  <JP/US>
D01207  Omeprazole sodium (USAN)
D05261  Omeprazole sodium injection (JAN)  <JP>
D05259  Omeprazole magnesium (USP)  <US>
Pantoprazole
D05353  Pantoprazole (USAN/INN)
D02593  Pantoprazole sodium (USP); Pantoprazole sodium hydrate (JAN)  <US>
D00355  Lansoprazole (JP19/USP/INN)  <JP/US>
Rabeprazole
D08463  Rabeprazole (INN)
D00724  Rabeprazole sodium (JP19/USP)  <JP/US>
Esomeprazole
D07917  Esomeprazole (INN)
D01984  Esomeprazole magnesium (USP); Esomeprazole magnesium hydrate (JP19)  <JP/US>
D04056  Esomeprazole sodium (USAN)  <US>
D09339  Esomeprazole potassium (USAN)
D10120  Esomeprazole strontium (USAN)  <US>
D11114  Esomeprazole magnesium dihydrate  <US>
Dexlansoprazole
D08903  Dexlansoprazole (INN/USAN)  <US>
D12816  Dexlansoprazole sesquihydrate  <US>
Vonoprazan
D11784  Vonoprazan (USAN/INN)
D10466  Vonoprazan fumarate (JAN/USAN)  <JP/US>
D12246  Tegoprazan (INN)
D13012  Fexuprazan (INN)
D13013  Ilaprazole (INN)
D13240  Zastaprazan (INN)
Linaprazan
D13197  Linaprazan glurate (USAN/INN)
D13198  Linaprazan glurate hydrochloride (USAN)
D01920  Tenatoprazole (JAN/INN)
D05722  Revaprazan hydrochloride (USAN)
D05900  Timoprazole (INN)
D05901  Picoprazole (INN)
D05906  Leminoprazole (INN)
D09837  Penaprazole sodium hydrate (JAN)

Comment:
Benzimidazole derivative
ATC code: A02BC
